OR2J2: pathway-derived functional interactions
Reactome functional interaction network. Organism: Homo sapiens.

OR2J2 is functionally linked, without direction, to [same complex, shared input] GNAL, GNB1, GNG13.